Organism: Homo sapiens
Source: UniProt tissue, tissue

Members (3):
1. ACE, ACE2, UBD

Category: Gastrointestinal system